D-alanine biosynthesis in Polaromonas naphthalenivorans (strain CJ2)

Class: Amino-acid biosynthesis

Sub-pathway: D-alanine from L-alanine
Step 1 of 1: Alanine racemase, gene alr (Pnap_0131), UniProt A1VIH8, EC 5.1.1.1
  L-alanine = D-alanine [RHEA:20249]
  Cofactors: pyridoxal 5'-phosphate
  Evidence for the pathway: by sequence model
